MNXR167893: reaction in the MetaNetX namespace

Reaction: (4Z,7Z,10Z,13Z,16Z,19Z)-docosahexaenoyl-CoA + FAD = FADH2 + 2 H(+) + (2E,4Z,7Z,10Z,13Z,16Z,19Z)-docosaheptaenoyl-CoA
Mass and charge balanced.
Compounds:
- (4Z,7Z,10Z,13Z,16Z,19Z)-docosahexaenoyl-CoA (MNXM1104405; chebi:74298), C43H62N7O17P3S, charge -4, SMILES CC/C=C\C/C=C\C/C=C\C/C=C\C/C=C\C/C=C\CCC(=O)SCCNC(=O)CCNC(=O)[C@H](O)C(C)(C)COP(=O)([O-])OP(=O)([O-])OC[C@H]1O[C@@H](N2C=NC3=C2N=CN=C3N)[C@H](O)[C@@H]1OP(=O)([O-])[O-]
- FAD (MNXM1364149; chebi:57692), C27H33N9O15P2, charge 0, SMILES CC1=CC2=C(C=C1C)N(C[C@H](O)[C@H](O)[C@H](O)COP(=O)(O)OP(=O)(O)OC[C@H]1O[C@@H](N3C=NC4=C3N=CN=C4N)[C@H](O)[C@@H]1O)C1=NC(=O)NC(=O)C1=N2
- FADH2 (MNXM1105762; chebi:58307), C27H33N9O15P2, charge -2, SMILES CC1=CC2=C(C=C1C)N(C[C@H](O)[C@H](O)[C@H](O)COP(=O)([O-])OP(=O)([O-])OC[C@H]1O[C@@H](N3C=NC4=C3N=CN=C4N)[C@H](O)[C@@H]1O)C1=C(N2)C(=O)NC(=O)N1
- H(+) (MNXM1; mnx:PROTON), H, charge 1, SMILES [H+]
- (2E,4Z,7Z,10Z,13Z,16Z,19Z)-docosaheptaenoyl-CoA (MNXM34493; chebi:77559), C43H60N7O17P3S, charge -4, SMILES CC/C=C\C/C=C\C/C=C\C/C=C\C/C=C\C/C=C\C=C\C(=O)SCCNC(=O)CCNC(=O)[C@H](O)C(C)(C)COP(=O)([O-])OP(=O)([O-])OC[C@H]1O[C@@H](N2C=NC3=C2N=CN=C3N)[C@H](O)[C@@H]1OP(=O)([O-])[O-]

The same reaction in each source database:
- Rhea 40883: (4Z,7Z,10Z,13Z,16Z,19Z)-docosahexaenoyl-CoA + FAD + H(+) = (2E,4Z,7Z,10Z,13Z,16Z,19Z)-docosaheptaenoyl-CoA + FADH2
